Candidate Homo sapiens genes, from OCR of the figure and alias matching: EGFR, LDLR, ABCA1, NSDHL, EBP, DHCR7, SMO, SCAP

Caption: A. Depletion of the C4-demethylating enzymes (SC4MOL and NSDHL) results in accumulation of meiosis activating sterols (MAS) abundantly present in gonads. MAS influences endocytosis of surface receptors (e.g. EGFR) by promoting shuttling of the internalized EGFR to late endosomes for degradation which may be important for EGFR targeting in cancer and developmental defects in the hereditary cholesterol pathway gene deficiencies (). B. Some endogenously generated oxysterols (e.g. 22-R-hydroxycholesterol, 25-hydroxycholesterol) bind to LXR/RXR heterodimeric nuclear receptors. LXR induces expression of ABCA1 and ABCG1 efflux pumps, and cholesterol conversion to bile acids via CYP7A1 (, ). LXR also promotes LDL receptor degradation via increased endocytosis and ubiquitin ligation by IDOL E3 ligase (). C. A complex of EBP and DHCR7 known as ChEH, cholesterol epoxide hydrolase, disposes of toxic cholesterol epoxides and promotes growth of tumors cells. Contrastingly, in normal tissues, cholesterol epoxides react with histamine to produce dendrogenin A which promotes cell differentiation and suppresses cell growth (, , ).
Paper: Molecular Pathways: Sterols and receptor signaling in cancer. Linara Gabitova, et al. Clin Cancer Res. ;19(23):6344-6350. PMC3859141, Figure 2
Pathway figure: Molecular Pathways: Sterols and receptor signaling in cancer
